Organism: Homo sapiens
Source: TRRUST v2
Content: regulatory links found by sentence-based text mining and checked by hand

Repressed targets (2):
- BCL2 (BCL2 apoptosis regulator): PMID 20013802
- SOD2 (superoxide dismutase 2): PMID 18431487

Targets, direction not stated (1):
- XPA (XPA, DNA damage recognition and repair factor): PMID 24953096

Transcription factor: DDB2 (damage specific DNA binding protein 2)
